Organism: Bacillus subtilis 168
Source: SubtiWiki

Genes in order:
1. efeU (BSU_38280): elemental iron uptake system (permease)
2. efeO (BSU_38270): elemental iron uptake system (binding protein)
3. efeB (BSU_38260): heme peroxidase in elemental iron uptake

Repressed by: fur
Sigma factor: sigA

Operon: efeU to efeB operon
